MNXR193088: reaction in the MetaNetX namespace

Reaction: 11-oxomiltiradiene (MNXM1128749) + 2 an oxidized flavin (MNXM729100) + 3 H2O (WATER) = 2 a reduced flavin (MNXM728238) + 2 O2 (MNXM735438) + miltiradiene (MNXM97168)
Not balanced or not checked.
Compounds:
- 11-oxomiltiradiene (MNXM1128749; chebi:167496), C20H30O, charge 0, SMILES CC(C)C1=CC(=O)C2=C(CC[C@H]3C(C)(C)CCC[C@]23C)C1
- an oxidized flavin (MNXM729100; chebi:60531), C12H8N4O2*, charge -1, SMILES [*]N1C2=CC(C)=C(C)C=C2N=C2C(=O)[N-]C(=O)N=C21
- H2O (WATER; mnx:WATER), H2O, charge 0, SMILES [H]O[H]
- a reduced flavin (MNXM728238; chebi:62787), C12H11N4O2*, charge 0, SMILES [*]N1C2=CC(C)=C(C)C=C2NC2=C1NC(=O)NC2=O
- O2 (MNXM735438; chebi:15379), O2, charge 0, SMILES O=O
- miltiradiene (MNXM97168; chebi:65037), C20H32, charge 0, SMILES CC(C)C1=CCC2=C(CC[C@H]3C(C)(C)CCC[C@]23C)C1
EC numbers: 1.14.14

The same reaction in each source database:
- MetaCyc RXN-21386: miltiradiene + 2 a reduced [NADPH-hemoprotein reductase] + 2 dioxygen => 11-oxomiltiradiene + 2 an oxidized [NADPH-hemoprotein reductase] + 3 H2O
